Participants:
- 3-oxocyclopentanecarbonitrile: CHEBI:71188; formula C6H7NO, charge 0; SMILES N#CC1CCC(=O)C1
- 2 x H2O [water]: CHEBI:15377; formula H2O, charge 0; SMILES O
- 3-oxocyclopentanecarboxylate: CHEBI:71191; formula C6H7O3, charge -1; SMILES O=C1CCC(C(=O)[O-])C1
- NH4(+) [ammonium]: CHEBI:28938; formula H4N, charge 1; SMILES [NH4+]
Reaction SMILES (left to right): N#CC1CCC(=O)C1.[H]O[H].[H]O[H]>>O=C1CCC(C(=O)[O-])C1.[H][N+]([H])([H])[H]
Status: approved, chemically balanced.

These participants make up RHEA:34859: 3-oxocyclopentanecarbonitrile + 2 H2O = 3-oxocyclopentanecarboxylate + NH4(+)
Comment: Published in Adv. Synth. Catal. 2013, 355, 1763 – 1779 (DOI: 10.1002/adsc.201201098) Nitrilase Activity Screening on Structurally Diverse Substrates: Providing Biocatalytic Tools for Organic Synthesis Vergne-Vaxelaire C., Bordier F., Fossey A., Besnard-Gonnet M., Debard A., Mariage A., Pellouin V., Perret A., Petit J.-L., Stam M., Salanoubat M., Weissenbach J., De Berardinis V. and Zaparucha A.
